CLPTM1L (CLPTM1-like)
Signalling relations curated in SPIKE. Organism: Homo sapiens.

- Upstream: MYC activates (+) CLPTM1L by transcription regulation. MYC putative target genes [Zeller 2006, PMID 17093053]
- Interacts with: PIK3C3 (IP) [PMID 20562859]